EC 1.15.1.1: superoxide dismutase (BRENDA) (part 28 of 36)
Reaction: 2 superoxide + 2 H+ = O2 + H2O2

Thermal stability:
- SODI displays a Tm value of 54°C and therefore its structure is rather labile to temperature; Aspergillus glaucus [Abrashev 2016]
- SODII displays a Tm value of 80°C and therefore its structure is rather stable to temperature; Aspergillus glaucus [Abrashev 2016]
- a higher thermostable enzyme; Lampanyctus crocodilus [Zeinali 2015]
- a highly thermostable enzyme; Photobacterium leiognathi, Photobacterium sepia [Zeinali 2015]
- a highly thermostable enzyme, occurrence of an additional sulfur-containing hydrogen bond involving the M110 residue and the effect of the A138 residue on the backbone entropy; Alvinella pompejana [Zeinali 2015]
- a thermostable enzyme; Sonneratia alba [Zeinali 2015]
- activation energy for enzyme thermal denaturation, 143.5 kJ per mol; Nicotiana tabacum [Sheng 2004]
- an increased net negative charge on the surface of asFeSOD may explain its lower thermostability compared to the enzyme from Escherichia coli, structure-thermostability relationship, overview; Aliivibrio salmonicida [Pedersen 2009]
- an increased number of charged residues and an increase in the number of intersubunit salt bridges and the Thr:Ser ratio compared to enzymes from other species are identified as potential reasons for the thermostability of CtMnSOD; Thermochaetoides thermophila [Haikarainen 2014]
- circular dichroic spectroscopy analysis confirms the thermostable nature of Cj-Cu,Zn SOD. Thermal inactivation first-order kinetics; Caragana jubata [Kumar 2016]
- comparison of thermostability of various Gluconobacter strains; Gluconobacter cerinus [Tsukuda 1987]
- due to its extraordinary heat stability, unfolding dynamics of this protein cannot be investigated by conventional physical methods below 100°C; Sulfolobus acidocaldarius [Schaefer 1996]
- high thermostability; Gadus morhua [Zeinali 2015]
- phenylmethanesulfonyl fluoride attachment to the active site Tyr41 increases the heat stability of the enzyme, overview; Saccharolobus solfataricus [De Vendittis 2001]
- the enzyme is remarkably stable at high temperatures; Bos taurus [Deitrich 2007]
- thermal inactivation kinetics fit the first-order inactivation rate equation, recombinant enzyme; Danio rerio [Lin 2009a]
- thermal stability and activity of the enzyme directly depends on the nature of the reconstituted metal and the degree of saturation of binding sites; Acidilobus saccharovorans [Slutskaya 2012]
- thermal stability of Mn-SOD at several temperatures, enzyme is more labile at higher temperatures; Pisum sativum [Sevilla 1980]
- two protein denaturation peaks at 65°C and 84°C by differential scanning calorimetry; Exiguobacterium sp. [Nonaka 2014]
- 10-50 °C (purified recombinant enzyme, 10 min, 83% activity within this range remaining); Meretrix meretrix [Gao 2012]
- 100 °C (4 min, purified enzyme, inactivation); Methylobacillus sp. [Seo 2007]
- 100 °C (5 h, 40% loss of activity for wild-type, 13% loss of activity for fusion protein with the N-terminal domain of superoxide dismutase from Geobacillus thermodenitrificans NG80-2); Saccharolobus solfataricus [Li 2016a]
- 100 °C (60 min, complete loss of activity); Halomonas halmophila [Sanchez-Moreno 1989b]
- 100 °C (complete loss of activity); Nicotiana sp. [Carter 2000]
- 100 °C (half-life is 2 h); Saccharolobus solfataricus [Dello Russo 1997]
- 100 °C (purified enzyme, loss of 5% activity after 10 min boiling for the chloroplast enzyme and 35% for the cytosolic enzyme, after 1 h, 70% remaining activity, of the leaf enzyme, 20% of the rhizome enzyme); Curcuma longa [Kochhar 2008]
- 100 °C (purified enzyme, strong stability at pH 6.0-7.0, the enzyme survives boiling for 10 min without losing more than 60% of activity); Debaryomyces hansenii [Zeinali 2015]
- 100 °C (purified recombinant His-tagged enzyme, 5% activity remaining after 1 h, inactivation after 2 h); Burkholderia pseudomallei [Cho 2012]
- 100 °C (purified recombinant enzyme, 57% activity remaining activity after 60 min, half-life is about 70 min); Thermus thermophilus [Liu 2011]
- 100 °C (purified recombinant enzyme, 60 min, loss of 70% activity); Deschampsia antarctica [Rojas-Contreras 2015]
- 100 °C (purified recombinant enzyme, complete inactivation after 30 min); Rhodothermus sp. [Wang 2008]
- 100 °C (purified recombinant enzyme, half-life is 8.7 h, inactivation according to first order kinetics); Saccharolobus solfataricus [Yamano 1999a]
- 100 °C (the Mn2+-reconstituted recombinant enzyme is not inactivated at all after 5 h of incubation at 100°C. A 1 h incubation leads to a 50% decrease in the activity of the Fe2+-reconstituted enzyme); Pyrobaculum calidifontis [Amo 2003]
- 105 °C (5 h, no loss of activity); Aeropyrum pernix [Yamano 1999b]
- 105 °C (half-life 2.1 h for wild-type, 5.7 h for fusion protein with the N-terminal domain of superoxide dismutase from Geobacillus thermodenitrificans NG80-2); Saccharolobus solfataricus [Li 2016a]
- 105 °C (purified recombinant enzyme, half-life is 1.5 h, inactivation according to first order kinetics); Saccharolobus solfataricus [Yamano 1999a]
- 107 °C (the denaturation temperature of the enzyme is 107.3°C); Acidilobus saccharovorans [Slutskaya 2012]
- 107.3 °C (denaturing temperature); Acidilobus saccharovorans [Slutskaya 2012]
- 110 °C (5 h, 44% loss of activity); Aeropyrum pernix [Yamano 1999b]
- 110 °C (purified recombinant enzyme, 20% activity remaining activity after 30 min); Thermus thermophilus [Liu 2011]
- 110 °C (purified recombinant enzyme, loss of 80% activity after 10 min, and inactivation after 20 min); Deschampsia antarctica [Rojas-Contreras 2015]
- 121 °C (Ca-Cu Z- SOD retains 50% of the maximum activity after autoclaving, autoclaved Ca-Cu,Zn SOD exhibits 40% of maximum activity of unautoclaved enzyme at 20°C and 30°C. Thermal inactivation kinetics of Ca-Cu,Zn SOD, overview); Curcuma aromatica [Kumar 2014]
- 121 °C (Cj-Cu,Zn SOD retains 50% of the maximum activity after autoclaving, autoclaved Ca-Cu,Zn SOD exhibits 40% of maximum activity of unautoclaved enzyme at 20°C and 30°C. Thermal inactivation kinetics of Ca-Cu,Zn SOD, overview); Caragana jubata [Kumar 2016]
- 15-90 °C (temperature stability profile, overview); Kluyveromyces marxianus [Nedeva 2009]
- 20-40 °C (recombinant enzyme, 1 h, about 90% activity remaining, completely stable for 45 min); Rhodotorula mucilaginosa [Kan 2017]
- 20-90 °C (secondary structure of SOD_ASAC is stable within this temperature range); Acidilobus saccharovorans [Slutskaya 2012]
- 22-50 °C (purified Cu,Zn-SOD, completely stable); Scedosporium apiospermum [Lima 2007]
- 25 °C (purified recombinant enzyme, 120 min, completely stable); Oplegnathus fasciatus [Umasuthan 2014]
- 25-45 °C (stable for 90 min, unstable above); Macrobrachium nipponense [Yao 2004]
- 25-75 °C (purified recombinant His-tagged enzyme, no significant change in enzyme activity at 25-45°C for up to 1 h, at 75°C, 60% of enzyme activity is retained after 1 h of treatment, suggesting that the SaCSD1 is relatively thermostable); Sonneratia alba [Yang 2015]
- 25-90 °C (the recombinant enzyme retains more than 80% activity between 10°C and 60°C, but loses activity rapidly, which is reduced to 54% and 40% at 70°C and 80°C, respectively, and it is almost inactive at 90°C); Cristaria plicata [Xu 2010]
- 30-37 °C (purified recombinant His-tagged enzyme, 60 min, stable); Jatropha curcas [Ou-Yang 2013]
- 30-60 °C (about 80% activity remaining after 60 min); Jatropha curcas [Chao 2013]
- 35 °C (pH 7.0, stable below, inactivation above); Klebsiella aerogenes [Kim 1991]
- 37 °C (60 min, stable); Halomonas halmophila [Sanchez-Moreno 1989b]
- 37 °C (purified recombinant His-tagged enzyme, 48 h, over 80% activity remaining); Burkholderia pseudomallei [Cho 2012]
- 37 °C (wild-type, purified stable for at least 1 week); Homo sapiens [Fujii 1995]
- 4 °C (25% loss of activity after 4 months); Pisum sativum [Sevilla 1982]
- 4 °C (Mn-SOD, complete loss of activity after 7 days); Ascaris suum [Sanchez-Moreno 1989a]
- 4-50 °C (purified enzyme, 60 min, completely stable); Mycobacterium sp. [Nam 2011]
- 4-70 °C (the recombinant purified enzyme is fairly stable at 4°C and 37°C, but is rapidly inactivated at 50°C and 70°C); Cryptosporidium parvum [Kang 2008]
- 40 °C (1 h, about 20% loss of activity); Acholeplasma laidlawii [Reinards 1984]
- 40 °C (30 min, purified enzyme, 50% activity remaining); Laternula elliptica [Park 2009]
- 40 °C (60 min, 40% loss of activity); Flavobacterium sp., Planomicrobium okeanokoites, Empedobacter brevis, Myroides odoratus, Microbacterium maritypicum, Curtobacterium oceanosedimentum, Terrimonas ferruginea, Halomonas halmophila [Sanchez-Moreno 1989b]
- 40 °C (and below, 30 min, purified recombinant enzyme, completely stable); Hyphantria cunea [Yamamoto 2007]
- 40 °C (and below, completely stable); Bombyx mori [Yamamoto 2007]
- 40 °C (pH 7.0, stable up to, rapidly inactivated above); Niallia circulans [Lee 1988]
- 40 °C (pH 7.8, half-life: 70 min, isoenzyme I, 177 min, isoenzyme II); Solanum lycopersicum [Kwiatowski 1986]
- 40 °C (purified enzyme, 90 min, completely stable, 90% activity remaining after 120 min); Stemona tuberosa [Niyomploy 2013]
- 40 °C (purified enzyme, completely stable after 20 min, after 1 h, 98% remaining activity of the leaf enzyme, 88% of the rhizome enzyme); Curcuma longa [Kochhar 2008]
- 40 °C (purified recombinant His-tagged enzyme, 40 min, 82.2% activity remains); Pseudoalteromonas sp. ANT506 [Wang 2016b]
- 40 °C (stable below); Ulva linza [Zeinali 2015]
- 40 °C (stable up to); Deinococcus radiophilus, Psidium guajava [Yun 2004, Sivaprakasam 2004]
- 40-60 °C (10 min, stable); Azotobacter chroococcum [Buchanan 1980]
- 40-90 °C (over 50% activity within this range, most stable at 70°C, profile overview); Acidilobus saccharovorans [Slutskaya 2012]
- 44.5 °C (purified recombinant His-tagged enzyme, 60 min, loss of 50% activity); Cenchrus americanus [Mahanty 2012]
- 45 °C (pH 7.4, 1 h stable); Gallus gallus [Ozturk-Urek 2001]
- 45 °C (pH 7.8, stable up to 30 min); Radix lethospermi [Haddad 2005]
- 45 °C (purified recombinant His-tagged enzyme, 40 min, 50% activity remaining); Bacillus sp. (in: Bacteria) [Areekit 2011]
- 45 °C (purified recombinant His-tagged enzyme, completely stable at, 60 min); Pisum sativum [Tuteja 2015]
- 45 °C (stable up to); Exiguobacterium sp. [Nonaka 2014]
- 45 °C (stable up to 45°C for 1 h); Phanerodontia chrysosporium [Oeztuerk 1999]
- 5-50 °C (purified isozyme SODI, stable); Triticum aestivum [Lai 2008]
- 50 °C (1 h, about 55% loss of activity); Acholeplasma laidlawii [Reinards 1984]
- 50 °C (1 h, stable); Aspergillus nidulans, Aspergillus niger, Aspergillus flavus, Aspergillus terreus, Megalodesulfovibrio gigas [Holdom 1996, Dos Santos 2000]
- 50 °C (30 min, purified enzyme, completely stable); Methylobacillus sp. [Seo 2007]
- 50 °C (30 min, stable); Mizuhopecten yessoensis [Ikebuchi 2006]
- 50 °C (4 h, pH 7.8, 80% residual activity); Cordyceps militaris [Wang 2005b]
- 50 °C (40 min, 50% loss of activity); Pisum sativum [Sevilla 1980]
- 50 °C (88.5% remaining activity after 1 h); Pseudomonas carboxydohydrogena [An 1997]
- 50 °C (highly thermostable at); Geobacillus sp. EPT3 [Zeinali 2015]
- 50 °C (loss of 40% activity after 60 min); Halomonas halmophila [Sanchez-Moreno 1989b]
- 50 °C (melting temperature of apoenzyme); Caulobacter vibrioides [De Domenico 2006]
- 50 °C (or below, pH 7.0, stable for at least 30 min); Bombyx mori [Yamamoto 2005]
- 50 °C (purified enzyme, 30 min, 90% activity remaining, 80% after 120 min); Stemona tuberosa [Niyomploy 2013]
- 50 °C (purified native enzyme, 60 min, completely stable); Thermoascus aurantiacus [Shijin 2007]
- 50 °C (purified native enzyme, more than 85% of its initial activity is retained after 1 h of incubation. The enzyme is highly stable at temperatures below 50°C); Sardinella aurita [Ben Khaled 2014]
- 50 °C (purified native enzyme, stable for 120 min); Stemona tuberosa [Niyomploy 2014]
- 50 °C (purified recombinant His-tagged enzyme, 1 h, 78% activity remaining); Sonneratia alba [Wang 2013]
- 50 °C (purified recombinant His-tagged enzyme, 40 min, 59.4% activity remains); Pseudoalteromonas sp. ANT506 [Wang 2016b]
- 50 °C (purified recombinant His-tagged enzyme, completely stable for 6 h, after 48 h 30% activity remaining); Burkholderia pseudomallei [Cho 2012]
- 50 °C (purified recombinant enzyme, 1 h, stable at); Geobacillus sp. EPT3 [Zhu 2014]
- 50 °C (purified recombinant enzyme, stable); Geobacillus sp. [Zhu 2013]
- 50 °C (recombinant enzyme, 1 h, 80% activity remaining); Rhodotorula mucilaginosa [Kan 2017]
- 50 °C (several h, stable); Drosophila melanogaster [Lee 1981a]
- 50 °C (stable); Thermomyces lanuginosus [Li 2005a]
- 50 °C (stable for at least 90 min, rapid inactivation above); Cordyceps militaris [Wang 2005a]
- 50 °C (stable up to); Solanum lycopersicum [Kumar 2004]
- 50-60 °C (purified enzyme, completely stable); Thermochaetoides thermophila [Guo 2008]
- 50-60 °C (purified recombinant His-tagged enzyme, 60 min, over 80% activity remaining); Jatropha curcas [Ou-Yang 2013]
- 50-60 °C (purified recombinant enzyme, 60 min, stable); Thermochaetoides thermophila [Haikarainen 2014]
- 50-60 °C (purified recombinant enzyme, stable); Thermoascus aurantiacus [Song 2009]
- 50-70 °C (purified isozyme SODI, inactivation, thermal inactivation of wheat seedling MnSOD follows first-order reaction kinetics, and the temperature dependence of rate constants is in agreement with the Arrhenius equation); Triticum aestivum [Lai 2008]
- 55 °C (10 min, about 45% loss of activity, 30 min, 75% loss of activity); Acholeplasma laidlawii [Reinards 1984]
- 55 °C (23 min, 50% residual activity); Conticribra weissflogii [Ken 2005a]
- 55 °C (70% loss of activity after preexposure); Chersonesometrus fulvipes [Ramanaiah 1992]
- 57 °C (purified recombinant enzyme, loss of over 50% activity); Aliivibrio salmonicida [Pedersen 2009]
- 60 °C (10 min, 65% residual activity); Epinephelus malabaricus [Ken 2003a]
- 60 °C (10 min, about 75% loss of activity); Acholeplasma laidlawii [Reinards 1984]
- 60 °C (21.2 min, loss of 50% activity); Exiguobacterium sp. [Nonaka 2014]
- 60 °C (30 min, 53% remaining activity); Aspergillus niger [Dolashki 2008]
- 60 °C (30 min, purified enzyme, 73% remaining activity); Methylobacillus sp. [Seo 2007]
- 60 °C (5 min, 50% loss of activity); Pisum sativum [Sevilla 1980]
- 60 °C (5 min, complete inactivation of isoenzyme B, 50% loss of isoenzyme A activity); Brassica oleracea [Walker 1991]
- 60 °C (90 min, 10% residual activity); Cordyceps militaris [Wang 2005a]
- 60 °C (half-life of 10 min); Marinomonas sp. [Zheng 2006]
- 60 °C (half-life: 22 min); Solanum lycopersicum [Kwiatowski 1985]
- 60 °C (pH 7. 8, half-life: 5 min, isoenzyme I, 34 min, isoenzyme II); Solanum lycopersicum [Kwiatowski 1986]
- 60 °C (purified enzyme, 120 min, 30% activity); Stemona tuberosa [Niyomploy 2013]
- 60 °C (purified enzyme, 60 min, loss of 20% activity); Mycobacterium sp. [Nam 2011]
- 60 °C (purified enzyme, completely stable after 20 min, after 1 h, 90% remaining activity of the leaf enzyme, 70% of the rhizome enzyme); Curcuma longa [Kochhar 2008]
- 60 °C (purified native enzyme, 45% of its initial activity is retained after 1 h of incubation); Sardinella aurita [Ben Khaled 2014]
- 60 °C (purified native enzyme, 95% remaining activity after 60 min); Thermoascus aurantiacus [Shijin 2007]
- 60 °C (purified native enzyme, loss of 50% activity after 120 min); Stemona tuberosa [Niyomploy 2014]
- 60 °C (purified recombinant enzyme, loss of 50% activity after 20 min, of about 85% activity after 100 min, and inactivation after 120 min); Oplegnathus fasciatus [Umasuthan 2014]
- 60 °C (recombinant enzyme, 1 h, 60% activity remaining); Rhodotorula mucilaginosa [Kan 2017]
- 60 °C (stable); Thermomyces lanuginosus [Li 2005a]
- 60 °C (the puurified recombinant enzyme retains 93% of maximal activity after 60 min); Thermochaetoides thermophila [Wakadkar 2010]
- 60-70 °C (purified recombinant His-tagged enzyme, more than 73% activity remains after 30 min. The residual activity declines sharply from 73.07% to 28.75% between 60°C and 70°C, T1/2 is 63°C); Miscanthus x giganteus [Zeng 2015]
- 60-70 °C (the purified enzyme is quite stable); Kluyveromyces marxianus [Nedeva 2009]
- 62 °C (t1/2, purified recombinant His-tagged enzyme, 20-60 min); Pisum sativum [Tuteja 2015]

References:
[Kim 1991] Kim, S.W.; Lee, S.O.; Lee, T.H. Purification and characterization of superoxide dismutase from Aerobacter aerogenes (1991), Agric. Biol. Chem., 55, 101-108.
[Walker 1991] Walker, J.L.; McLellan, K.M.; Robinson, D.S. Isolation and purification of superoxide dismutase purified from brussels sprouts (Brassica oleracea L. var. bullata sub var. gemmifera) (1991), Food Chem., 41, 1-9.
[Sanchez-Moreno 1989a] Sanchez-Moreno, M.; Garcia-Ruiz, M.A.; Sanchez-Navas, A.; Monteoliva, M. Physico-chemical characteristics of superoxide dismutase in Ascaris suum (1989), Comp. Biochem. Physiol. B, 92, 737-740.
[Sevilla 1982] Sevilla, F.; Lopez-Gorge, J.; del Rio, L.A. Characterization of a manganese superoxide dismutase from the higher plant Pisum sativum (1982), Plant Physiol., 70, 1321-1326.
[Lee 1981a] Lee, Y.M.; Misra, H.P.; Ayala, F.J. Superoxide dismutase in Drosophila melanogaster: biochemical and structural characterization of allozyme variants (1981), Proc. Natl. Acad. Sci. USA, 78, 7052-7055.
[Reinards 1984] Reinards, R.; Altdorf, R.; Ohlenbusch, H.D. Purification and properties of a manganese-containing superoxide dismutase from Acholeplasma laidlawii (1984), Hoppe-Seyler's Z. Physiol. Chem., 365, 577-585.
[Kwiatowski 1986] Kwiatowski, J.; Kaniuga, Z. Isolation and characterization of cytosolic and chloroplast isoenzymes of Cu,Zn-superoxide dismutase from tomato leaves and their relationship to other Cu,Zn-superoxide dismutases (1986), Biochim. Biophys. Acta, 874, 99-115.
[Sanchez-Moreno 1989b] Sanchez-Moreno, M.; Monteoliva-Sanchez, M.; Ramoz-Cormenzana, A.; Monteoliva, M. Superoxide dismutase in strains of the genus Flavobacterium: isolation and characterization (1989), Arch. Microbiol., 152, 407-410.
[Sevilla 1980] Sevilla, F.; Lopez-Gorge, J.; Gomez, M.; del Rio, L.A. Manganese superoxide dismutase from a higher plant. Purification of a new Mn-containing enzyme (1980), Planta, 150, 153-157.
[Tsukuda 1987] Tsukuda, K.; Kido, T.; Ueda, S.; Terakawa, M.; Shimasue, Y.; Soda, K. Isolation and characterization of manganese-containing superoxide dismutase from Gluconobacter cerinus (1987), Agric. Biol. Chem., 51, 3323-3329.
[Lee 1988] Lee, T.H.; Lee, S.O. Purification and properties of superoxide dismutase from Bacillus circulans (1988), Agric. Biol. Chem., 52, 1361-1367.
[Buchanan 1980] Buchanan, A.G.; Lees, H. Superoxide dismutase from nitrogen-fixing Azotobacter chroococcum: purification, characterization, and intracellular location (1980), Can. J. Microbiol., 26, 441-447.
[Kwiatowski 1985] Kwiatowski, J.; Safianowska, A.; Kaniuga, Z. Isolation and characterization of an iron-containing superoxide dismutase from tomato leaves, Lycopersicon esculentum (1985), Eur. J. Biochem., 146, 459-466.
[Ramanaiah 1992] Ramanaiah, M.; Venkaiah, B. Characterization of superoxide dismutase from south indian scorpion venom (1992), Biochem. Int., 26, 113-123.
[Fujii 1995] Fujii, J.; Myint, T.; Seo, H.G.; Kyanoki, Y.; Ikeda, Y.; Taniguchi, N. Characterization of wild-type and amyotrophic lateral sclerosis-related mutant Cu,Zn-superoxide dismutases overproduced in baculovirus-infected insect cells (1995), J. Neurochem., 64, 1456-1461.
[Ozturk-Urek 2001] Ozturk-Urek, R.; Tarhan, L. Purification and characterization of superoxide dismutase from chicken liver (2001), Comp. Biochem. Physiol. B, 128, 205-212.
[An 1997] An, S.S.; Kim, Y.M. Purification and characterization of a manganese-containing superoxide dismutase from a carboxydobacterium, Pseudomonas carboxydohydrogena (1997), Mol. Cells, 7, 730-737.
[Holdom 1996] Holdom, M.D.; Hay, R.J.; Hamilton, A.J. The Cu,Zn superoxide dismutases of Aspergillus flavus, Aspergillus niger, Aspergillus nidulans, and Aspergillus terreus: purification and biochemical comparison with the Aspergillus fumigatus Cu,Zn superoxide dismutase (1996), Infect. Immun., 64, 3326-3332.
[Dos Santos 2000] Dos Santos, W.G.; Pacheco, I.; Liu, M.Y.; Teixeira, M.; Xavier, A.V.; LeGall, J. Purification and characterization of an iron superoxide dismutase and a catalase from the sulfate-reducing bacterium Desulfovibrio gigas (2000), J. Bacteriol., 182, 796-804.
[Carter 2000] Carter, C.; Thornburg, R.W. Tobacco nectarin I. Purification and characterization as a germin-like, manganese superoxide dismutase implicated in the defense of floral reproductive tissues (2000), J. Biol. Chem., 275, 36726-36733.
[Yao 2004] Yao, C.L.; Wang, A.L.; Wang, W.N.; Sun, R.Y. Purification and partial characterization of Mn superoxide dismutase from muscle tissue of the shrimp Macrobrachium nipponense (2004), Aquaculture, 241, 621-631.
[Yun 2004] Yun, Y.S.; Lee, Y.N. Purification and some properties of superoxide dismutase from Deinococcus radiophilus, the UV-resistant bacterium (2004), Extremophiles, 8, 237-242.
[Li 2005a] Li, D.C.; Gao, J.; Li, Y.L.; Lu, J. A thermostable manganese-containing superoxide dismutase from the thermophilic fungus Thermomyces lanuginosus (2005), Extremophiles, 9, 1-6.
[Ken 2003a] Ken, C.F.; Cheng, Y.F.; Chang, C.F.; Lin, C.T. Copper/zinc-superoxide dismutase from Epinephelus malabaricus cDNA and enzyme property (2003), J. Agric. Food Chem., 51, 5688-5694.
[Ken 2005a] Ken, C.F.; Hsiung, T.M.; Huang, Z.X.; Juang, R.H.; Lin, C.T. Characterization of Fe/Mn-superoxide dismutase from diatom Thallassiosira weissflogii: cloning, expression, and property (2005), J. Agric. Food Chem., 53, 1470-1474.
[Haddad 2005] Haddad, N.I.; Yuan, Q. Purification and some properties of Cu,Zn superoxide dismutase from Radix lethospermi seed, kind of Chinese traditional medicine (2005), J. Chromatogr. B, 818, 123-131.
[Kumar 2004] Kumar, S.; Dhillon, S.; Singh, D.; Singh, R. Partial purification and characterization of superoxide dismutase from tomato (Lycopersion esculentum) fruit (2004), J. Food Sci. Nutr., 9, 283-288.
[Sivaprakasam 2004] Sivaprakasam, G.; Singh, D.; Dhillon, S.; Malhotra, S.P.; Ahlawat, T.R.; Singh, R. Purification and characterization of superoxide dismutase from guava (Psidium guajava L.) (2004), Physiol. Mol. Biol. Plants, 10, 59-64.
[Sheng 2004] Sheng, L.; Zheng, X.; Tong, H.; Liu, S.; Du, J.; Liu, Q. Purification and characterization of cytosolic isoenzyme III of Cu,Zn-superoxide dismutase from tobacco leaves (2004), Plant Sci., 167, 1235-1241.
[De Domenico 2006] De Domenico, I.; Lania, A.; Bonaccorsi di Patti, M.C.; Battistoni, A.; Musci, G.; Desideri, A. Purification and characterization of recombinant Caulobacter crescentus Cu,Zn superoxide dismutase (2006), Biochim. Biophys. Acta, 1764, 105-109.
[Zheng 2006] Zheng, Z.; Jiang, Y.H.; Miao, J.L.; Wang, Q.F.; Zhang, B.T.; Li, G.Y. Purification and characterization of a cold-active iron superoxide dismutase from a ssychrophilic bacterium, Marinomonas sp. NJ522 (2006), Biotechnol. Lett., 28, 85-88.
[Yamamoto 2005] Yamamoto, K.; Zhang, P.; He, N.; Wang, Y.; Aso, Y.; Banno, Y.; Fujii, H. Molecular and biochemical characterization of manganese-containing superoxide dismutase from the silkworm, Bombyx mori (2005), Comp. Biochem. Physiol. B, 142B, 403-409.
[Wang 2005a] Wang, Z.; He, Z.; Li, S.; Yuan, Q. Purification and partial characterization of Cu,Zn containing superoxide dismutase from entomogenous fungal species Cordyceps militaris (2005), Enzyme Microb. Technol., 36, 862-869.
[Ikebuchi 2006] Ikebuchi, M.; Takeuchi, K.; Yamane, T.; Ogikubo, O.; Maeda, T.; Kimura, H.; Ohkubo, I. Primary structure and properties of Mn-superoxide dismutase from scallop adductor muscle (2006), Int. J. Biochem. Cell Biol., 38, 521-532.
[Wang 2005b] Wang, Z.; He, Z.; Shen, Q.; Gu, Y.; Li, S.; Yuan, Q. Purification and partial characterization of recombinant Cu, Zn containing superoxide dismutase of Cordyceps militaris in E.coli (2005), J. Chromatogr. B, 826, 114-121.
[Dello Russo 1997] Dello Russo, A.; Rullo, R.; Nitti, G.; Masullo, M.; Bocchini, V. Iron superoxide dismutase from the archaeon Sulfolobus solfataricus: average hydrophobicity and amino acid weight are involved in the adaptation of proteins to extreme environments (1997), Biochim. Biophys. Acta, 1343, 23-30.
[Schaefer 1996] Schaefer, T.; Boenisch, H.; Kardinahl, S.; Schmidt, C.; Schaefer, G. Three extremely thermostable proteins from Sulfolobuc and a reappraisal of the 'traffic rules' (1996), Biol. Chem., 377, 505-512.
[De Vendittis 2001] De Vendittis, E.; Ursby, T.; Rullo, R.; Gogliettino, M.A.; Masullo, M.; Bocchini, V. Phenylmethanesulfonyl fluoride inactivates an archaeal superoxide dismutase by chemical modification of a specific tyrosine residue. Cloning, sequencing and expression of the gene coding for Sulfolobus solfataricus superoxide dismutase (2001), Eur. J. Biochem., 268, 1794-1801.
[Yamano 1999a] Yamano, S.; Maruyama, T. An azide-insensitive superoxide dismutase from a hyperthermophilic archaeon, Sulfolobus solfataricus (1999), J. Biochem., 125, 186-193.
[Deitrich 2007] Deitrich, C.L.; Raab, A.; Pioselli, B.; Thomas-Oates, J.E.; Feldmann, J. Chemical preparation of an isotopically enriched superoxide dismutase and its characterization as a standard for species-specific isotope dilution analysis (2007), Anal. Chem., 79, 8381-8390.
[Yamamoto 2007] Yamamoto, K.; Kimura, M.; Aso, Y.; Banno, Y.; Koga, K. Characterization of superoxide dismutase from the fall webworm, Hyphantria cunea: comparison of its properties to superoxide dismutase from the silkworm Bombyx mori (2007), Appl. Entomol. Zool., 42, 465-472.
[Shijin 2007] Shijin, E.; Guo, F.; Liu, S.; Chen, J.; Wang, Y.; Li, D. Purification, characterization, and molecular cloning of a thermostable superoxide dismutase from Thermoascus aurantiacus (2007), Biosci. Biotechnol. Biochem., 71, 1090-1093.
[Lai 2008] Lai, L.S.; Chang, P.C.; Chang, C.T. Isolation and characterization of superoxide dismutase from wheat seedlings (2008), J. Agric. Food Chem., 56, 8121-8129.
[Wang 2008] Wang, X.; Yang, H.; Ruan, L.; Liu, X.; Li, F.; Xu, X. Cloning and characterization of a thermostable superoxide dismutase from the thermophilic bacterium Rhodothermus sp. XMH10 (2008), J. Ind. Microbiol. Biotechnol., 35, 133-139.
[Lima 2007] Lima, O.C.; Larcher, G.; Vandeputte, P.; Lebouil, A.; Chabasse, D.; Simoneau, P.; Bouchara, J.P. Molecular cloning and biochemical characterization of a Cu,Zn-superoxide dismutase from Scedosporium apiospermum (2007), Microbes Infect., 9, 558-565.
[Seo 2007] Seo, S.N.; Lee, J.H.; Kim, Y.M. Characterization of an iron- and manganese-containing superoxide dismutase from Methylobacillus sp. strain SK1 DSM 8269 (2007), Mol. Cells, 23, 370-378.
[Dolashki 2008] Dolashki, A.; Abrashev, R.; Stevanovic, S.; Stefanova, L.; Ali, S.A.; Velkova, L.; Hristova, R.; Angelova, M.; Voelter, W.; Devreese, B.; Van Beeumen, J.; Dolashka-Angelova, P. Biochemical properties of Cu/Zn-superoxide dismutase from fungal strain Aspergillus niger 26 (2008), Spectrochim. Acta A. Mol. Biomol. Spectrosc., 71, 975-983.
[Pedersen 2009] Pedersen, H.L.; Willassen, N.P.; Leiros, I. The first structure of a cold-adapted superoxide dismutase (SOD): biochemical and structural characterization of iron SOD from Aliivibrio salmonicida (2009), Acta Crystallogr. Sect. F, 65, 84-92.
[Lin 2009a] Lin, C.T.; Tseng, W.C.; Hsiao, N.W.; Chang, H.H.; Ken, C.F. Characterization, molecular modelling and developmental expression of zebrafish manganese superoxide dismutase (2009), Fish Shellfish Immunol., 27, 318-324.
[Park 2009] Park, H.; Ahn, I.Y.; Lee, J.K.; Shin, S.C.; Lee, J.; Choy, E.J. Molecular cloning, characterization, and the response of manganese superoxide dismutase from the Antarctic bivalve Laternula elliptica to PCB exposure (2009), Fish Shellfish Immunol., 27, 522-528.
[Nedeva 2009] Nedeva, T.; Dolashka-Angelova, P.; Moshtanska, V.; Voelter, W.; Petrova, V.; Kujumdzieva, A. Purification and partial characterization of Cu/Zn superoxide dismutase from Kluyveromyces marxianus yeast (2009), J. Chromatogr. B, 877, 3529-3536.
[Song 2009] Song, N.N.; Zheng, Y.; E, S.J.; Li, D.C. Cloning, expression, and characterization of thermostable manganese superoxide dismutase from Thermoascus aurantiacus var. levisporus (2009), J. Microbiol., 47, 123-130.
[Guo 2008] Guo, F.X.; Shi-Jin, E.; Liu, S.A.; Chen, J.; Li, D.C. Purification and characterization of a thermostable MnSOD from the thermophilic fungus Chaetomium thermophilum (2008), Mycologia, 100, 375-380.
[Kang 2008] Kang, J.M.; Cheun, H.I.; Kim, J.; Moon, S.U.; Park, S.J.; Kim, T.S.; Sohn, W.M.; Na, B.K. Identification and characterization of a mitochondrial iron-superoxide dismutase of Cryptosporidium parvum (2008), Parasitol. Res., 103, 787-795.
[Kochhar 2008] Kochhar, S.; Kochhar, V.K. Identification and characterization of a super-stable Cu-Zn SOD from leaves of turmeric (Curcuma longa L.) (2008), Planta, 228, 307-318.
[Wakadkar 2010] Wakadkar, S.; Zhang, L.Q.; Li, D.C.; Haikarainen, T.; Dhavala, P.; Papageorgiou, A.C. Expression, purification and crystallization of Chaetomium thermophilum Cu,Zn superoxide dismutase (2010), Acta Crystallogr. Sect. F, 66, 1089-1092.
[Liu 2011] Liu, J.; Yin, M.; Zhu, H.; Lu, J.; Cui, Z. Purification and characterization of a hyperthermostable Mn-superoxide dismutase from Thermus thermophilus HB27 (2011), Extremophiles, 15, 221-226.
[Xu 2010] Xu, H.H.; Ma, H.; Hu, B.Q.; Lowrie, D.B.; Fan, X.Y.; Wen, C.G. Molecular cloning, identification and functional characterization of a novel intracellular Cu-Zn superoxide dismutase from the freshwater mussel Cristaria plicata (2010), Fish Shellfish Immunol., 29, 615-622.
[Slutskaya 2012] Slutskaya, E.S.; Bezsudnova, E.Y.; Mardanov, A.V.; Safenkova, I.V.; Kleimenov, S.Y.; Chebotareva, N.A.; Gumerov, V.M.; Ravin, N.V.; Skryabin, K.G.; Popov, V.O. Iron-dependent superoxide dismutase from novel thermoacidophilic crenarchaeon Acidilobus saccharovorans: from gene to active enzyme (2012), Biochemistry (Moscow), 77, 1368-1376.
[Haikarainen 2014] Haikarainen, T.; Frioux, C.; Zhnag, L.Q.; Li, D.C.; Papageorgiou, A.C. Crystal structure and biochemical characterization of a manganese superoxide dismutase from Chaetomium thermophilum (2014), Biochim. Biophys. Acta, 1844, 422-429.
[Ou-Yang 2013] Ou-Yang, C.; Cai, F.; Gao, S.; Niu, B.; Wang, S.; Chen, F. Cloning, overexpression, purification, and characterization of a new iron superoxide dismutase from Jatropha curcas (2013), Biotechnol. Appl. Biochem., 59, 338-345.
[Nonaka 2014] Nonaka, K.; Yoon, K.S.; Ogo, S. Biochemical characterization of psychrophilic Mn-superoxide dismutase from newly isolated Exiguobacterium sp. OS-77 (2014), Extremophiles, 18, 363-373.
[Mahanty 2012] Mahanty, S.; Kaul, T.; Pandey, P.; Reddy, R.A.; Mallikarjuna, G.; Reddy, C.S.; Sopory, S.K.; Reddy, M.K. Biochemical and molecular analyses of copper-zinc superoxide dismutase from a C4 plant Pennisetum glaucum reveals an adaptive role in response to oxidative stress (2012), Gene, 505, 309-317.
[Areekit 2011] Areekit, S.; Kanjanavas, P.; Khawsak, P.; Pakpitchareon, A.; Potivejkul, K.; Chansiri, G.; Chansiri, K. Cloning, expression, and characterization of thermotolerant manganese superoxide dismutase from Bacillus sp. MHS47 (2011), Int. J. Mol. Sci., 12, 844-856.
[Amo 2003] Amo, T.; Atomi, H.; Imanaka, T. Biochemical properties and regulated gene expression of the superoxide dismutase from the facultatively aerobic hyperthermophile Pyrobaculum calidifontis (2003), J. Bacteriol., 185, 6340-6347.
[Yamano 1999b] Yamano, S.; Sako, Y.; Nomura, N.; Maruyama, T. A cambialistic SOD in a strictly aerobic hyperthermophilic archaeon, Aeropyrum pernix (1999), J. Biochem., 126, 218-225.
[Nam 2011] Nam, J.S.; Yoon, J.H.; Lee, H.I.; Kim, S.W.; Ro, Y.T. Molecular cloning, purification, and characterization of a superoxide dismutase from a fast-growing Mycobacterium sp. strain JC1 DSM 3803 (2011), J. Microbiol., 49, 399-406.
[Cho 2012] Cho, M.H.; Shin, Y.W.; Chun, J.H.; Hong, K.J.; Na, B.K.; Rhie, G.E.; Seong, B.L.; Yoo, C.K. Expression and characterization of an iron-containing superoxide dismutase from Burkholderia pseudomallei (2012), J. Microbiol., 50, 1029-1033.
[Gao 2012] Gao, X.; He, C.; Liu, H.; Li, H.; Zhu, D.; Cai, S.; Xia, Y.; Wang, Y.; Yu, Z. Intracellular Cu/Zn superoxide dismutase (Cu/Zn-SOD) from hard clam Meretrix meretrix: its cDNA cloning, mRNA expression and enzyme activity (2012), Mol. Biol. Rep., 39, 10713-10722.
[Niyomploy 2013] Niyomploy, P.; Boonsombat, R.; Karnchanatat, A.; Sangvanich, P. A superoxide dismutase purified from the roots from Stemona tuberosa (2013), Prep. Biochem. Biotechnol., 12, 663-679.
[Wang 2013] Wang, F.; Wu, Q.; Zhang, Z.; Chen, S.; Zhou, R. Cloning, expression, and characterization of iron superoxide dismutase in Sonneratia alba, a highly salt tolerant mangrove tree (2013), Protein J., 32, 259-265.
[Zhu 2013] Zhu, Y.; Wang, G.; Ni, H.; Xiao, A.; Cai, H. Cloning and characterization of a new manganese superoxide dismutase from deep-sea thermophile Geobacillus sp. EPT3 (2013), World J. Microbiol. Biotechnol., 30, 1347-1357.
[Chao 2013] Chao, O.Y.; Gao, S.; Cai, F.; Chung, T.W.; Wang, S.H.; Chen, F. Cloning, expression, and purification of a Cu/Zn superoxide dismutase from Jatropha curcas (2013), Z. Naturforsch. C, 68, 60-69.
[Li 2016a] Li, M.; Zhu, L.; Wang, W. Improving the thermostability and stress tolerance of an archaeon hyperthermophilic superoxide dismutase by fusion with a unique N-terminal domain (2016), Springerplus, 5, 241.
[Oeztuerk 1999] Oeztuerk, R.; Bozkaya, L.; Atav, E.; Saglam, N.; Tarhan, L. Purification and characterization of superoxide dismutase from Phanerochaete chrysosporium (1999), Enzyme Microb. Technol., 25, 392-399 .
[Rojas-Contreras 2015] Rojas-Contreras, J.A.; de la Rosa, A.P.; De Leon-Rodriguez, A. Expression and characterization of a recombinant psychrophilic Cu/Zn superoxide dismutase from Deschampsia antarctica E. Desv. [Poaceae] (2015), Appl. Biochem. Biotechnol., 175, 3287-3296 .
[Ben Khaled 2014] Ben Khaled, H.; Ktari, N.; Siala, R.; Hmidet, N.; Bayoudh, A.; Nasri, M.; Ghorbel, S. A heat-stable Cu/Zn superoxide dismutase from the viscera of sardinelle (Sardinella aurita) purification and biochemical characterization (2014), Biologia (Poland), 69, 1770-1776 .
[Tuteja 2015] Tuteja, N.; Mishra, P.; Yadav, S.; Tajrishi, M.; Baral, S.; Sabat, S.C. Heterologous expression and biochemical characterization of a highly active and stable chloroplastic CuZn-superoxide dismutase from Pisum sativum (2015), BMC Biotechnol., 15, 3-3 .
[Umasuthan 2014] Umasuthan, N.; Bathige, S.D.; Thulasitha, W.S.; Qiang, W.; Lim, B.S.; Lee, J. Characterization of rock bream (Oplegnathus fasciatus) cytosolic Cu/Zn superoxide dismutase in terms of molecular structure, genomic arrangement, stress-induced mRNA expression and antioxidant function (2014), Comp. Biochem. Physiol. B, 176, 18-33 .
[Abrashev 2016] Abrashev, R.; Feller, G.; Kostadinova, N.; Krumova, E.; Alexieva, Z.; Gerginova, M.; Spasova, B.; Miteva-Staleva, J.; Vassilev, S.; Angelova, M. Production, purification, and characterization of a novel cold-active superoxide dismutase from the Antarctic strain Aspergillus glaucus 363 (2016), Fungal Biol., 120, 679-689 .
[Zeinali 2015] Zeinali, F.; Homaei, A.; Kamrani, E. Sources of marine superoxide dismutases characteristics and applications (2015), Int. J. Biol. Macromol., 79, 627-637 .
[Yang 2015] Yang, E.; Yi, S.; Bai, F.; Niu, D.; Zhong, J.; Wu, Q.; Chen, S.; Zhou, R.; Wang, F. Cloning, characterization and expression pattern analysis of a cytosolic copper/zinc superoxide dismutase (SaCSD1) in a highly salt tolerant mangrove (Sonneratia alba) (2015), Int. J. Mol. Sci., 17, E4 .
[Wang 2016b] Wang, Q.F.; Wang, Y.F.; Hou, Y.H.; Shi, Y.L.; Han, H.; Miao, M.; Wu, Y.Y.; Liu, Y.P.; Yue, X.N.; Li, Y.J. Cloning, expression and biochemical characterization of recombinant superoxide dismutase from Antarctic psychrophilic bacterium Pseudoalteromonas sp. ANT506 (2016), J. Basic Microbiol., 56, 753-761 .
[Kan 2017] Kan, G.; Wen, H.; Wang, X.; Zhou, T.; Shi, C. Cloning and characterization of iron-superoxide dismutase in Antarctic yeast strain Rhodotorula mucilaginosa AN5 (2017), J. Basic Microbiol., 57, 680-690 .
[Zeng 2015] Zeng, X.; Cheng, N.; Zheng, X.; Diao, Y.; Fang, G.; Jin, S.; Zhou, F.; Hu, Z. Molecular cloning and characterization of two manganese superoxide dismutases from Miscanthus x giganteus (2015), Plant Cell Rep., 34, 2137-2149 .
[Niyomploy 2014] Niyomploy, P.; Boonsombat, R.; Karnchanatat, A.; Sangvanich, P. A superoxide dismutase purified from the roots from Stemona tuberosa (2014), Prep. Biochem. Biotechnol., 44, 663-679 .
[Kumar 2014] Kumar, A.; Kaachra, A.; Bhardwaj, S.; Kumar, S. Copper, zinc superoxide dismutase of Curcuma aromatica is a kinetically stable protein (2014), Process Biochem., 49, 1288-1296 .
[Kumar 2016] Kumar, A.; Sharma, M.; Bhardwaj, P.; Vats, S.; Singh, D.; Kumar, S. Copper, zinc superoxide dismutase from Caragana jubata a thermostable enzyme that functions under a broad pH and temperature window (2016), Process Biochem., 51, 1434-1444 .
[Zhu 2014] Zhu, Y.; Wang, G.; Ni, H.; Xiao, A.; Cai, H. Cloning and characterization of a new manganese superoxide dismutase from deep-sea thermophile Geobacillus sp. EPT3 (2014), World J. Microbiol. Biotechnol., 30, 1347-1357 .